Hepatocyte growth factor-regulated tyrosine kinase substrate (gene HGS, UniProt Q0V8S0, BMDBP01319)

Organism: Bos taurus
Type: enzyme
General function: Involved in zinc ion binding
Specific function: Involved in intracellular signal transduction mediated by cytokines and growth factors. When associated with STAM it suppresses DNA signaling upon stimulation by IL-2 and GM-CSF. Could be a direct effector of PI3-kinase in vesicular pathway via early endosomes and may regulate trafficking to early and late endosomes by recruiting clathrin. May concentrate ubiquitinated receptors within clathrin-coated regions. Involved in down-regulation of receptor tyrosine kinase via multivesicular body (MVBs) when complexed with STAM (ESCRT-0 complex). The ESCRT-0 complex binds ubiquitin and acts as sorting machinery that recognizes ubiquitinated receptors and transfers them to further sequential lysosomal sorting/trafficking processes. May contribute to the efficient recruitment of SMADs to the activin receptor complex. Involved in receptor recycling via its association with the CART complex, a multiprotein complex required for efficient transferrin receptor recycling but not for EGFR degradation (By similarity).

Associated metabolites:
Calcium